Pathway figure: Cellular lineage diversification and molecular heterogeneity of cancer‐associated fibroblasts (CAFs)
Paper: Cancer‐Associated Fibroblasts Functions as Multifunctional Architects of the Tumor Stroma and Represent Emerging Therapeutic Vulnerabilities. Rujiao Liu, et al. Adv Sci (Weinh). 2026 Apr;13(24). PMC13116322, F1
Possible Homo sapiens genes, matched automatically to the figure's text: MSC, CXCL16, WNT3A, SRF, LPA, IGF1, HIF1A, VEGFA

Caption: Cellular lineage diversification and molecular heterogeneity of cancer‐associated fibroblasts (CAFs). CAFs are not a homogeneous stromal entity but rather a heterogeneous collective of cells originating from distinct progenitor lineages via context‐dependent plasticity. Tissue‐resident fibroblasts are a primary source of CAFs; driven by tumor cell‐derived CM, hypoxic microenvironmental conditions, transforming growth factor beta (TGF‐β) family ligands, and lysophosphatidic acid (LPA), they undergo pathological reprogramming via autocrine‐paracrine signaling axes that amplify SMAD transcriptional activity and serum response factor signaling, characteristically orchestrating expression of the activation marker αSMA. Bone marrow‐derived mesenchymal stem cells (MSCs) are chemoattracted to the tumor niche by tumor‐ or stroma‐derived TGF‐β1 and CXCL16, differentiating into CAF subsets through the activation of Notch and Akt pathways. Mesothelial cells, regulated by the IL‐1/TGF‐β axis, undergo mesothelial‐to‐mesenchymal transition (MMT), losing mesothelial markers and transforming into antigen‐presenting cancer‐associated fibroblasts (apCAFs). At the invasive front of tumors, endothelial cells are induced by TGF‐β1, Wnt, Notch, and bone morphogenetic proteins (BMPs) to transform into CAFs via endothelial‐to‐mesenchymal transition (EndMT), accompanied by S100A4 overexpression—a process closely linked with vascular endothelial growth factor A (VEGFA) and hypoxia‐inducible factor 1‐alpha (HIF1α). Tumor‐derived Wnt3a drives adipocyte‐to‐fibroblast conversion via β‐catenin signaling, yielding adipocyte‐derived fibroblasts (ADFs) characterized by lipid metabolic reprogramming and high fibroblast‐specific protein 1 (FSP‐1) expression. Pancreatic stellate cells (PSCs) are activated by TGF‐β, PDGF, insulin‐like growth factor 1 (IGF‐1), and neutrophil extracellular traps (NETs) into α‐SMA+ CAFs, which secrete protumorigenic factors to enhance tumor survival and migration. Detaching from vascular structures promoted by TGF‐β1 and Wnt3a, pericytes transform into CAF effector phenotypes expressing fibronectin 1 (FN1), vimentin (VIM), and epithelial cell adhesion molecule (EPCAM), thereby increasing vascular permeability. Macrophages contribute to the CAF pool through macrophage‐to‐mesenchymal transition (MMT) mediated by TGF‐β/SMAD3 or reactive oxygen species (ROS) induced p38‐MAPK signaling
